SynGO synapse annotation of Grm7
GO-CAM causal activity model. Organism: Rattus norvegicus.
Rationale: Kainate GluR7 (Grik 3) receptor 8/9/2017 Pim - Based on the known transmembrane topology of the protein, the "integral component of ... membrane" term was chosen.. Experimental description: Tissue Preparation Twelve adult (200-250 g) and two 15-17 days old male Wistar rats were deeply anaesthetized with Sagatal (pentobarbitone sodium, 60 mg/ml i.p.) and perfused transcardially first with 0.9% saline for 1 min. This was followed for~1 5min by freshly prepared fixative containing 4% paraformaldehyde, 0.05% glutaraldehyde and 15% (v/v) saturated picric acid made up in 0.1 M phosphate buffer (PB; pH ~ 7.4). After perfusion, the brains were removed from the skull and blocks of tissue were dissected and washed in 0.1 M PB for several hours. For electron microscopic immunocytochemistry, the blocks were incubated for cryoprotection in 10%, followed by 20% sucrose made up in PB at 4°C overnight. To increase the penetration of the reagents, the blocks were quickly frozen using liquid nitrogen and thawed in PB. The blocks were sectioned at 70 μm thickness on a vibratome. For light microscopy, the cryoprotection and freeze-thawing steps were omitted and 60 μm thick sections were cut.

Annotated activities:
1. activity of Grm7 [electron microscopy, immunodetection assay: PMID 12183395]
   occurs in: presynaptic active zone membrane (part of glutamatergic synapse (part of cerebral cortex)) [PMID 12183395]
2. activity of Grm7 [electron microscopy, immunodetection assay: PMID 12183395]
   occurs in: presynaptic active zone membrane (part of GABA-ergic synapse (part of cerebral cortex)) [PMID 12183395]

Gene products: Grm7